Schematic illustration of the mammalian ganglioside synthesis pathway
A low-carbohydrate ketogenic diet promotes ganglioside synthesis via the transcriptional regulation of ganglioside metabolism-related genes. Tetsuya Okuda. Sci Rep. 2019;9:7627. PMC6527835, Figure 1

Schematic illustration of the mammalian ganglioside synthesis pathway. Genes encoding ganglioside metabolism-related proteins analyzed in this study are shown in italics.

Candidate Homo sapiens genes, from OCR of the figure and alias matching: UGCG, B4GALT5, ST3GAL5, B4GALNT1, B3GALT1, ST3GAL2, GM2A, HEXA, HEXB
